MNXR132216: tryptase

Reaction: Z-D-Arg-Gly-Arg + 4-nitroaniline = Z-D-Arg-Gly-Arg-p-nitroanilide + H2O
Not balanced or not checked.
Compounds:
- Z-D-Arg-Gly-Arg (MNXM169428; sabiorkM:29124)
- 4-nitroaniline (MNXM2087; chebi:17064), C6H6N2O2, charge 0, SMILES NC1=CC=C([N+](=O)[O-])C=C1
- Z-D-Arg-Gly-Arg-p-nitroanilide (MNXM169429; sabiorkM:29125)
- H2O (WATER; mnx:WATER), H2O, charge 0, SMILES [H]O[H]
EC numbers: 3.4.21.59 (tryptase)

The same reaction in each source database:
- SABIO-RK 13662: H2O + Z-D-Arg-Gly-Arg-p-nitroanilide = 4-Nitroaniline + Z-D-Arg-Gly-Arg
